# Ubiquitin-related Protein Degradation (UPD)
Organism: Homo sapiens
Source: TCDB, family

Members (2):
PRKN, UBQLN4